sim1a (ZFIN:ZDB-GENE-020829-1)
GO-CAM causal activity model. Organism: Danio rerio.

Annotated activities:
- sim1a acts causally upstream of or within diencephalon development [mutant phenotype: PMID 19234064]
- sim1a acts causally upstream of or within pronephric proximal tubule development [mutant phenotype: PMID 25542995]
- sim1a acts causally upstream of or within dopaminergic neuron differentiation [mutant phenotype: PMID 19253397]
- sim1a acts causally upstream of or within hypothalamus cell differentiation [mutant phenotype: PMID 19234064]
- sim1a acts causally upstream of or within axon guidance [mutant phenotype: PMID 23222439]